3-hydroxy-5-phosphooxypentane-2,4-dione thiolase
Rhea reaction RHEA:44736

Enzyme classification: EC 2.3.1.245, 3-hydroxy-5-phosphooxypentane-2,4-dione thiolase
Equation: dihydroxyacetone phosphate + acetyl-CoA = 3-hydroxy-2,4-dioxopentyl phosphate + CoA
Left side:
- dihydroxyacetone phosphate [glycerone phosphate(2−)]: CHEBI:57642; formula C3H5O6P, charge -2; SMILES O=C(CO)COP(=O)([O-])[O-]
- acetyl-CoA [acetyl-CoA(4−)]: CHEBI:57288; formula C23H34N7O17P3S, charge -4; SMILES CC(=O)SCCNC(=O)CCNC(=O)[C@H](O)C(C)(C)COP(=O)([O-])OP(=O)([O-])OC[C@H]1O[C@@H](n2cnc3c(N)ncnc32)[C@H](O)[C@@H]1OP(=O)([O-])[O-]
Right side:
- 3-hydroxy-2,4-dioxopentyl phosphate [3-hydroxy-2,4-dioxopentyl phosphate(2−)]: CHEBI:84359; formula C5H7O7P, charge -2; SMILES CC(=O)C(O)C(=O)COP(=O)([O-])[O-]
- CoA [coenzyme A(4−)]: CHEBI:57287; formula C21H32N7O16P3S, charge -4; SMILES CC(C)(COP(=O)([O-])OP(=O)([O-])OC[C@H]1O[C@@H](n2cnc3c(N)ncnc32)[C@H](O)[C@@H]1OP(=O)([O-])[O-])[C@@H](O)C(=O)NCCC(=O)NCCS
Reaction SMILES (left to right): O=C(CO)COP(=O)([O-])[O-].CC(=O)SCCNC(=O)CCNC(=O)[C@H](O)C(C)(C)COP(=O)([O-])OP(=O)([O-])OC[C@H]1O[C@@H](N2C=NC3=C2N=CN=C3N)[C@H](O)[C@@H]1OP(=O)([O-])[O-]>>CC(=O)C(O)C(=O)COP(=O)([O-])[O-].CC(C)(COP(=O)([O-])OP(=O)([O-])OC[C@H]1O[C@@H](N2C=NC3=C2N=CN=C3N)[C@H](O)[C@@H]1OP(=O)([O-])[O-])[C@@H](O)C(=O)NCCC(=O)NCCS
Status: approved, chemically balanced.
Cross-references: EcoCyc RXN-15943; MetaCyc RXN-15943; KEGG R11182

Enzymes curated in Swiss-Prot (27 proteins, 27 organisms):
- Escherichia coli (strain K12): lsrF, 3-hydroxy-5-phosphonooxypentane-2,4-dione thiolase (P76143; experimental; PMID:25225400)
- Enterobacter sp. (strain 638): lsrF, 3-hydroxy-5-phosphonooxypentane-2,4-dione thiolase (A4WER0; by sequence model)
- Escherichia coli (strain ATCC 8739 / DSM 1576 / NBRC 3972 / NCIMB 8545 / WDCM 00012 / Crooks): lsrF, 3-hydroxy-5-phosphonooxypentane-2,4-dione thiolase (B1IRU3; by sequence model)
- Escherichia coli (strain K12 / DH10B): lsrF, 3-hydroxy-5-phosphonooxypentane-2,4-dione thiolase (B1XEA5; by sequence model)
- Escherichia coli (strain SMS-3-5 / SECEC): lsrF, 3-hydroxy-5-phosphonooxypentane-2,4-dione thiolase (B1LF98; by sequence model)
- Escherichia coli O139:H28 (strain E24377A / ETEC): lsrF, 3-hydroxy-5-phosphonooxypentane-2,4-dione thiolase (A7ZLX4; by sequence model)
- Escherichia coli O157:H7: lsrF, 3-hydroxy-5-phosphonooxypentane-2,4-dione thiolase (Q8XAZ1; by sequence model)
- Escherichia coli O9:H4 (strain HS): lsrF, 3-hydroxy-5-phosphonooxypentane-2,4-dione thiolase (A8A070; by sequence model)
- Klebsiella pneumoniae subsp. pneumoniae (strain ATCC 700721 / MGH 78578): lsrF, 3-hydroxy-5-phosphonooxypentane-2,4-dione thiolase (A6TEB4; by sequence model)
- Photorhabdus laumondii subsp. laumondii (strain DSM 15139 / CIP 105565 / TT01) (Photorhabdus luminescens subsp. laumondii): lsrF, 3-hydroxy-5-phosphonooxypentane-2,4-dione thiolase (Q7N2D6; by sequence model)
- Salmonella choleraesuis (strain SC-B67): lsrF, 3-hydroxy-5-phosphonooxypentane-2,4-dione thiolase (Q57HD9; by sequence model)
- Salmonella paratyphi A (strain ATCC 9150 / SARB42): lsrF, 3-hydroxy-5-phosphonooxypentane-2,4-dione thiolase (Q5PJE3; by sequence model)
- Salmonella paratyphi B (strain ATCC BAA-1250 / SPB7): lsrF, 3-hydroxy-5-phosphonooxypentane-2,4-dione thiolase (A9MZG5; by sequence model)
- Salmonella typhi: lsrF, 3-hydroxy-5-phosphonooxypentane-2,4-dione thiolase (Q8Z2X9; by sequence model)
- Salmonella typhimurium (strain LT2 / SGSC1412 / ATCC 700720): lsrF, 3-hydroxy-5-phosphonooxypentane-2,4-dione thiolase (Q8ZKQ0; by sequence model)
- Shigella flexneri: lsrF, 3-hydroxy-5-phosphonooxypentane-2,4-dione thiolase (Q83L15; by similarity)
- Shigella flexneri serotype 5b (strain 8401): lsrF, 3-hydroxy-5-phosphonooxypentane-2,4-dione thiolase (Q0T4L4; by similarity)
- Yersinia enterocolitica serotype O:8 / biotype 1B (strain NCTC 13174 / 8081): lsrF, 3-hydroxy-5-phosphonooxypentane-2,4-dione thiolase (A1JJ51; by sequence model)
- Yersinia pestis: lsrF, 3-hydroxy-5-phosphonooxypentane-2,4-dione thiolase (Q7CG47; by sequence model)
- Yersinia pestis (strain Pestoides F): lsrF, 3-hydroxy-5-phosphonooxypentane-2,4-dione thiolase (A4TQL9; by sequence model)
- Yersinia pestis bv. Antiqua (strain Angola): lsrF, 3-hydroxy-5-phosphonooxypentane-2,4-dione thiolase (A9R0S6; by sequence model)
- Yersinia pestis bv. Antiqua (strain Antiqua): lsrF, 3-hydroxy-5-phosphonooxypentane-2,4-dione thiolase (Q1C134; by sequence model)
- Yersinia pestis bv. Antiqua (strain Nepal516): lsrF, 3-hydroxy-5-phosphonooxypentane-2,4-dione thiolase (Q1CN19; by sequence model)
- Yersinia pseudotuberculosis serotype I (strain IP32953): lsrF, 3-hydroxy-5-phosphonooxypentane-2,4-dione thiolase (Q66EZ3; by sequence model)
- Yersinia pseudotuberculosis serotype IB (strain PB1/+): lsrF, 3-hydroxy-5-phosphonooxypentane-2,4-dione thiolase (B2K3F7; by sequence model)
- Yersinia pseudotuberculosis serotype O:1b (strain IP 31758): lsrF, 3-hydroxy-5-phosphonooxypentane-2,4-dione thiolase (A7FMK1; by sequence model)
- Yersinia pseudotuberculosis serotype O:3 (strain YPIII): lsrF, 3-hydroxy-5-phosphonooxypentane-2,4-dione thiolase (B1JLQ4; by sequence model)

Literature: PMID:25225400, PMID:19714241, PMID:21454635
